MNXR185414: reaction in the MetaNetX namespace

Reaction: RNA-with-3-prime-pp-5-prime-G-cap (MNXM1101139) + 5Prime-OH-Terminated-RNAs (MNXM729272) = GMP (MNXM1101285) + H(+) (MNXM1) + RNA-Holder (MNXM681160)
Mass and charge balanced.

The same reaction in each source database:
- ModelSEED rxn43873: 5Prime-OH-Terminated-RNAs + RNA-with-3-prime-pp-5-prime-G-cap = H+ + GMP + RNA-Holder
